# ATP-dependent DNA ligase
Organism: Homo sapiens
Source: UniProt family, family

Members (3):
1. LIG1, LIG3, LIG4